MNXR121900: reaction in the MetaNetX namespace

Reaction: a reduced two electron carrier (MNXM36) + 6-oxocampestanol (MNXM38924) = 6alpha-hydroxycampestanol (MNXM735260) + Acceptor (MNXM8975)
Not balanced or not checked.

The same reaction in each source database:
- MetaCyc RXN-714: (6alpha)-hydroxycampestanol + an oxidized electron carrier => 6-oxocampestanol + a reduced two electron carrier
- ModelSEED rxn44301: 6alpha-Hydroxycampestanol + Acceptor = 6-Oxocampestanol + Donor-H2
